Organism: Bordetella avium (strain 197N)

Sub-pathway: D-glyceraldehyde 3-phosphate and glycerone phosphate from D-glucose
Step 2 of 4: Glucose-6-phosphate isomerase, gene pgi (BAV0519), UniProt Q2KYE9, EC 5.3.1.9
  alpha-D-glucose 6-phosphate = beta-D-fructose 6-phosphate [RHEA:11816]
  Location: Cytoplasm
  Evidence for the pathway: by sequence model

Sub-pathway: pyruvate from D-glyceraldehyde 3-phosphate
Step 3 of 5: 2,3-bisphosphoglycerate-dependent phosphoglycerate mutase, gene gpmA (BAV0243), UniProt Q2L0A6, EC 5.4.2.11
  (2R)-2-phosphoglycerate = (2R)-3-phosphoglycerate [RHEA:15901]
  Function: Catalyzes the interconversion of 2-phosphoglycerate and 3-phosphoglycerate.
  Evidence for the pathway: by sequence model
Step 4 of 5: Enolase, gene eno (BAV1166), UniProt Q2L088, EC 4.2.1.11
  (2R)-2-phosphoglycerate = phosphoenolpyruvate + H2O [RHEA:10164]
  Cofactors: Mg(2+)
  Location: Cytoplasm. Secreted. Cell surface
  Function: Catalyzes the reversible conversion of 2-phosphoglycerate (2-PG) into phosphoenolpyruvate (PEP). It is essential for the degradation of carbohydrates via glycolysis.
  Evidence for the pathway: by sequence model

Pathway: glycolysis (carbohydrate degradation) in Bordetella avium (strain 197N).
